Co-regulation of hepatic wound healing and regenerative responses via TWEAK- and LTBeta-mediated cellular cross-talk
TWEAK and LTβ Signaling during Chronic Liver Disease. Benjamin J. Dwyer, et al. Front Immunol. 2014;5:39. PMC3923149, F2

Co-regulation of hepatic wound healing and regenerative responses via TWEAK- and LTβ-mediated cellular cross-talk. In chronic liver injury liver progenitor cell (LPC) proliferation is induced via macrophage/natural killer (NK) cell-produced TWEAK activation of the NFκB pathway. Interaction between LPCs and activated hepatic stellate cells (HSCs)/myofibroblasts via Notch pathway and other potential mediators may drive LPC differentiation to cholangiocytes. LPCs and ductular reaction cells produce chemokines, such as CCL2 (red) and CX3CL1 (orange), which promote chemotaxis of inflammatory/myofibroblastic cells. Interactions between lymphotoxin-β (LTβ) expressed on LPCs and the LTβ receptor (LTβR) on activated HSCs triggers NFκB-driven expression of chemotaxis-associated factors ICAM-1 (blue) and RANTES (green) by HSCs, which may play a role in mediating recruitment of LPCs, HSCs, and leukocytes for wound healing, fibrogenesis and regeneration during chronic liver injury (, –).

Possible Homo sapiens genes, matched automatically to the figure's text: CCL2, ICAM1, LTBR, LTB
